Regulon: BIM1 regulon
Species: Arabidopsis thaliana
Database: ATRM (Arabidopsis Transcriptional Regulatory Map)
Regulator gene: AT5G08130, basic helix-loop-helix (bHLH) DNA-binding superfamily protein

Activated targets (1):
- SAUR15 (AT4G38850), SAUR-like auxin-responsive protein family: PMID 15680330, 17681130
